MNXR140749: (3R,4R)-4'-methoxyisoflavan-2',4,7-triol:NADP+ 4-oxidoreductase

Reaction: H(+) (MNXM1) + (3R)-vestitone (MNXM729355) + NADPH (MNXM738702) = NADP(+) (MNXM5) + (3R,4R)-7,2'-dihydroxy-4'-methoxyisoflavanol (MNXM739657)
Mass and charge balanced.
Compounds:
- H(+) (MNXM1; mnx:PROTON), H, charge 1, SMILES [H+]
- (3R)-vestitone (MNXM729355; chebi:16786), C16H14O5, charge 0, SMILES COC1=CC(O)=C([C@@H]2COC3=CC(O)=CC=C3C2=O)C=C1
- NADPH (MNXM738702; chebi:57783), C21H26N7O17P3, charge -4, SMILES NC(=O)C1=CN([C@@H]2O[C@H](COP(=O)([O-])OP(=O)([O-])OC[C@H]3O[C@@H](N4C=NC5=C4N=CN=C5N)[C@H](OP(=O)([O-])[O-])[C@@H]3O)[C@@H](O)[C@H]2O)C=CC1
- NADP(+) (MNXM5; chebi:58349), C21H25N7O17P3, charge -3, SMILES NC(=O)C1=CC=C[N+]([C@@H]2O[C@H](COP(=O)([O-])OP(=O)([O-])OC[C@H]3O[C@@H](N4C=NC5=C4N=CN=C5N)[C@H](OP(=O)([O-])[O-])[C@@H]3O)[C@@H](O)[C@H]2O)=C1
- (3R,4R)-7,2'-dihydroxy-4'-methoxyisoflavanol (MNXM739657; chebi:72646), C16H16O5, charge 0, SMILES COC1=CC(O)=C([C@@H]2COC3=CC(O)=CC=C3[C@@H]2O)C=C1
EC numbers: 1.1.1.246 (Transferred entry: 1.1.1.348 and 4.2.1.139); 1.1.1.348 ((3R)-2'-hydroxyisoflavanone reductase)

The same reaction in each source database:
- KEGG R07737 ((3R,4R)-4'-methoxyisoflavan-2',4,7-triol:NADP+ 4-oxidoreductase): (-)-Vestitone + NADPH + H+ <=> 7,2'-Dihydroxy-4'-methoxy-isoflavanol + NADP+
- MetaCyc RXN-3601: (3R,4R)-7,2'-dihydroxy-4'-methoxyisoflavanol + NADP+ <= (3R)-vestitone + NADPH + H+
- Rhea 35403: (3R,4R)-7,2'-dihydroxy-4'-methoxyisoflavanol + NADP(+) = (3R)-vestitone + NADPH + H(+)
- ModelSEED rxn23869 (RXN-3601.c; (3R,4R)-4'-methoxyisoflavan-2',4,7-triol:NADP+ 4-oxidoreductase): NADPH + H+ + Vestitone = NADP + DMI
